Regulon: Lysine regulon
Species: Oenococcus oeni PSU-1
Database: RegPrecise 3
Biological process: Lysine biosynthesis
Effector: Lysine
Regulator family: RF00168
Regulog: Lysine - Lactobacillaceae
Regulator type: RNA regulatory element
Size: 9 genes in 2 operons
Method: comparative genomics reconstruction; positions are relative to the first gene's start codon

Regulated operons:
- lysA-dapD-dapL-dapA-dapB-asd-patA. Element: TCCGTAATAGAGGTG... at -226 (score 82.5). Genes: lysA (OEOE_0771): Diaminopimelate decarboxylase (EC 4.1.1.20); dapD (OEOE_0772): 2,3,4,5-tetrahydropyridine-2,6-dicarboxylate N-acetyltransferase (EC 2.3.1.89); dapL (OEOE_0773): N-acetyl-L,L-diaminopimelate deacetylase (EC 3.5.1.47); dapA (OEOE_0774): Dihydrodipicolinate synthase (EC 4.2.1.52); dapB (OEOE_0775): Dihydrodipicolinate reductase (EC 1.3.1.26); asd (OEOE_0776): Aspartate-semialdehyde dehydrogenase (EC 1.2.1.11); patA (OEOE_0777): N-acetyl-L,L-diaminopimelate aminotransferase (EC 2.6.1.-).
- lysX-lysY. Element: GCAATAAAATAGAGG... at -246 (score 85.9). Genes: lysX (OEOE_0751): Predicted lysine ABC transporter, fusion of binding protein and permease protein; lysY (OEOE_0750): Predicted lysine ABC transporter, ATPase component.
